# 7beta-Hydroxy-3-oxochol-24-oyl-CoA
KEGG compound C21911

Properties:
* Formula: C45H72N7O19P3S
* Exact mass: 1139.3817
* Mol weight: 1140.08

Reactions:
* 7beta-Hydroxy-3-oxochol-24-oyl-CoA + NAD+ <=> 7beta-Hydroxy-3-oxochol-4-en-24-oyl-CoA + NADH + H+ (R12111, EC 1.3.1.116)
